One subsystem of iEcE24377_1341, a genome-scale metabolic model of Escherichia coli O139:H28 str. E24377A: 271 reactions and 7 genes (part 1 of 2).

reaction | equation | compartment | EC | gene rule | PMID
2,3-diaminopropionate transport via diffusion | 2,3-diaminopropionate [extracellular space] <-> 2,3-diaminopropionate [periplasm] | several | - | phoE [EcE24377A_0273] or ompF [EcE24377A_1029] or ompN [EcE24377A_1560] or ompC [EcE24377A_2514] | -
Meso-2,6-Diaminoheptanedioate transport via diffusion (extracellular to periplasm) | Meso-2,6-Diaminoheptanedioate [extracellular space] <-> Meso-2,6-Diaminoheptanedioate [periplasm] | several | - | phoE [EcE24377A_0273] or ompF [EcE24377A_1029] or ompN [EcE24377A_1560] or ompC [EcE24377A_2514] | -
(R)-Propane-1,2-diol transport via diffusion (extracellular to periplasm) | (R)-Propane-1,2-diol [extracellular space] <-> (R)-Propane-1,2-diol [periplasm] | several | - | phoE [EcE24377A_0273] or ompF [EcE24377A_1029] or ompN [EcE24377A_1560] or ompC [EcE24377A_2514] | -
(S)-Propane-1,2-diol transport via diffusion (extracellular to periplasm) | (S)-Propane-1,2-diol [extracellular space] <-> (S)-Propane-1,2-diol [periplasm] | several | - | phoE [EcE24377A_0273] or ompF [EcE24377A_1029] or ompN [EcE24377A_1560] or ompC [EcE24377A_2514] | -
Dihydroxyphenylacetaldehyde transport via diffusion (extracellular to periplasm) | 3,4-Dihydroxyphenylacetaldehyde [extracellular space] <-> 3,4-Dihydroxyphenylacetaldehyde [periplasm] | several | - | phoE [EcE24377A_0273] or ompF [EcE24377A_1029] or ompN [EcE24377A_1560] or ompC [EcE24377A_2514] | -
23cAMP transport via diffusion (extracellular to periplasm) | 2',3'-Cyclic AMP [extracellular space] <-> 2',3'-Cyclic AMP [periplasm] | several | - | phoE [EcE24377A_0273] or ompF [EcE24377A_1029] or ompN [EcE24377A_1560] or ompC [EcE24377A_2514] | -
23cCMP transport via diffusion (extracellular to periplasm) | 2',3'-Cyclic CMP [extracellular space] <-> 2',3'-Cyclic CMP [periplasm] | several | - | phoE [EcE24377A_0273] or ompF [EcE24377A_1029] or ompN [EcE24377A_1560] or ompC [EcE24377A_2514] | -
3AMP transport via diffusion (extracellular to periplasm) | 3 AMP [extracellular space] <-> 3 AMP [periplasm] | several | - | phoE [EcE24377A_0273] or ompF [EcE24377A_1029] or ompN [EcE24377A_1560] or ompC [EcE24377A_2514] | -
3CMP transport via diffusion (extracellular to periplasm) | 3 CMP [extracellular space] <-> 3 CMP [periplasm] | several | - | phoE [EcE24377A_0273] or ompF [EcE24377A_1029] or ompN [EcE24377A_1560] or ompC [EcE24377A_2514] | -
3GMP transport via diffusion (extracellular to periplasm) | Guanosine 3 phosphate [extracellular space] <-> Guanosine 3 phosphate [periplasm] | several | - | ompF [EcE24377A_1029] or ompN [EcE24377A_1560] or ompC [EcE24377A_2514] or phoE [EcE24377A_0273] | -
23cGMP transport via diffusion (extracellular to periplasm) | 2',3'-Cyclic GMP [extracellular space] <-> 2',3'-Cyclic GMP [periplasm] | several | - | phoE [EcE24377A_0273] or ompF [EcE24377A_1029] or ompN [EcE24377A_1560] or ompC [EcE24377A_2514] | -
23cUMP transport via diffusion (extracellular to periplasm) | 2',3'-Cyclic UMP [extracellular space] <-> 2',3'-Cyclic UMP [periplasm] | several | - | phoE [EcE24377A_0273] or ompF [EcE24377A_1029] or ompN [EcE24377A_1560] or ompC [EcE24377A_2514] | -
3-hydroxypropionate transport via diffusion (extracellular to periplasm) | 3-Hydroxypropanoate [extracellular space] <-> 3-Hydroxypropanoate [periplasm] | several | - | ompN [EcE24377A_1560] or ompF [EcE24377A_1029] or ompC [EcE24377A_2514] or phoE [EcE24377A_0273] | -
5-Methylthio-D-ribose transport via proton diffusion (extracellular to periplasm) | 5-Methylthio-D-ribose [extracellular space] <-> 5-Methylthio-D-ribose [periplasm] | several | - | ompN [EcE24377A_1560] or ompF [EcE24377A_1029] or ompC [EcE24377A_2514] or phoE [EcE24377A_0273] | -
4-aminobutyrate transport via diffusion (extracellular to periplasm) | 4-Aminobutanoate [extracellular space] <-> 4-Aminobutanoate [periplasm] | several | - | phoE [EcE24377A_0273] or ompF [EcE24377A_1029] or ompN [EcE24377A_1560] or ompC [EcE24377A_2514] | -
LalaDgluMdap (tripeptide) transport via diffusion (extracellular to periplasm) | L-alanine-D-glutamate-meso-2,6-diaminoheptanedioate [extracellular space] <-> L-alanine-D-glutamate-meso-2,6-diaminoheptanedioate [periplasm] | several | - | phoE [EcE24377A_0273] or ompF [EcE24377A_1029] or ompN [EcE24377A_1560] or ompC [EcE24377A_2514] | -
3UMP transport via diffusion (extracellular to periplasm) | 3 UMP [extracellular space] <-> 3 UMP [periplasm] | several | - | phoE [EcE24377A_0273] or ompF [EcE24377A_1029] or ompN [EcE24377A_1560] or ompC [EcE24377A_2514] | -
Acetoacetate transport via diffusion (extracellular to periplasm) | Acetoacetate [extracellular space] <-> Acetoacetate [periplasm] | several | - | phoE [EcE24377A_0273] or ompF [EcE24377A_1029] or ompN [EcE24377A_1560] or ompC [EcE24377A_2514] | -
4-hydroxyphenylacetaldehyde transport via diffusion (extracellular to periplasm) | 4-Hydroxyphenylacetaldehyde [extracellular space] <-> 4-Hydroxyphenylacetaldehyde [periplasm] | several | - | phoE [EcE24377A_0273] or ompF [EcE24377A_1029] or ompN [EcE24377A_1560] or ompC [EcE24377A_2514] | -
Acetaldehyde transport via diffusion (extracellular to periplasm) | Acetaldehyde [extracellular space] <-> Acetaldehyde [periplasm] | several | - | phoE [EcE24377A_0273] or ompF [EcE24377A_1029] or ompN [EcE24377A_1560] or ompC [EcE24377A_2514] | -
LalaDgluMdapDala (pentapeptide) transport via diffusion (extracellular to periplasm) | L-alanine-D-glutamate-meso-2,6-diaminoheptanedioate-D-alanine [extracellular space] <-> L-alanine-D-glutamate-meso-2,6-diaminoheptanedioate-D-alanine [periplasm] | several | - | phoE [EcE24377A_0273] or ompF [EcE24377A_1029] or ompN [EcE24377A_1560] or ompC [EcE24377A_2514] | -
5-Dehydro-D-gluconate transport via diffusion (extracellular to periplasm) | 5-Dehydro-D-gluconate [extracellular space] <-> 5-Dehydro-D-gluconate [periplasm] | several | - | phoE [EcE24377A_0273] or ompF [EcE24377A_1029] or ompC [EcE24377A_2514] or ompN [EcE24377A_1560] | -
N-acetyl-D-galactosamine 1-phosphate transport via diffusion (extracellular to periplasm) | N-Acetyl-D-galactosamine 1-phosphate [extracellular space] <-> N-Acetyl-D-galactosamine 1-phosphate [periplasm] | several | - | phoE [EcE24377A_0273] or ompF [EcE24377A_1029] or ompN [EcE24377A_1560] or ompC [EcE24377A_2514] | -
N-acetyl-D-galactosamine transport via diffusion (extracellular to periplasm) | N-Acetyl-D-galactosamine [extracellular space] <-> N-Acetyl-D-galactosamine [periplasm] | several | - | phoE [EcE24377A_0273] or ompF [EcE24377A_1029] or ompN [EcE24377A_1560] or ompC [EcE24377A_2514] | -
N-acetyl-D-glucosamine 1-phosphate transport via diffusion (extracellular to periplasm) | N-Acetyl-D-glucosamine 1-phosphate [extracellular space] <-> N-Acetyl-D-glucosamine 1-phosphate [periplasm] | several | - | phoE [EcE24377A_0273] or ompF [EcE24377A_1029] or ompN [EcE24377A_1560] or ompC [EcE24377A_2514] | -
N-Acetyl-D-glucosamine transport via diffusion (extracellular to periplasm) | N-Acetyl-D-glucosamine [extracellular space] <-> N-Acetyl-D-glucosamine [periplasm] | several | - | phoE [EcE24377A_0273] or ompF [EcE24377A_1029] or ompN [EcE24377A_1560] or ompC [EcE24377A_2514] | -
Adenine transport via diffusion (extracellular to periplasm) | Adenine [extracellular space] <-> Adenine [periplasm] | several | - | phoE [EcE24377A_0273] or ompF [EcE24377A_1029] or ompN [EcE24377A_1560] or ompC [EcE24377A_2514] | -
N-acetyl-D-mannosamine transport via diffusion (extracellular to periplasm) | N-Acetyl-D-mannosamine [extracellular space] <-> N-Acetyl-D-mannosamine [periplasm] | several | - | phoE [EcE24377A_0273] or ompF [EcE24377A_1029] or ompN [EcE24377A_1560] or ompC [EcE24377A_2514] | -
N-acetylmuramate transport via diffusion (extracellular to periplasm) | N-Acetylmuramate [extracellular space] -> N-Acetylmuramate [periplasm] | several | - | phoE [EcE24377A_0273] or ompF [EcE24377A_1029] or ompN [EcE24377A_1560] or ompC [EcE24377A_2514] | -
O-Acetyl-L-serine transport via diffusion (extracellular to periplasm) | O-Acetyl-L-serine [extracellular space] <-> O-Acetyl-L-serine [periplasm] | several | - | ompN [EcE24377A_1560] or ompC [EcE24377A_2514] or phoE [EcE24377A_0273] or ompF [EcE24377A_1029] | -
Agmatine transport via diffusion (extracellular to periplasm) | Agmatine [extracellular space] <-> Agmatine [periplasm] | several | - | phoE [EcE24377A_0273] or ompF [EcE24377A_1029] or ompN [EcE24377A_1560] or ompC [EcE24377A_2514] | -
Acetate transport via diffusion (extracellular to periplasm) | Acetate [extracellular space] <-> Acetate [periplasm] | several | - | phoE [EcE24377A_0273] or ompF [EcE24377A_1029] or ompN [EcE24377A_1560] or ompC [EcE24377A_2514] | -
D-alanyl-D-alanine (DalaDala) transport via diffusion (extracellular to periplasm) | D-Alanyl-D-alanine [extracellular space] <-> D-Alanyl-D-alanine [periplasm] | several | - | phoE [EcE24377A_0273] or ompF [EcE24377A_1029] or ompN [EcE24377A_1560] or ompC [EcE24377A_2514] | -
Alpha-ketoglutarate transport via diffusion (extracellular to periplasm) | 2-Oxoglutarate [extracellular space] <-> 2-Oxoglutarate [periplasm] | several | - | phoE [EcE24377A_0273] or ompF [EcE24377A_1029] or ompN [EcE24377A_1560] or ompC [EcE24377A_2514] | -
L-asparagine transport via diffusion (extracellular to periplasm) | L-Asparagine [extracellular space] <-> L-Asparagine [periplasm] | several | - | phoE [EcE24377A_0273] or ompF [EcE24377A_1029] or ompN [EcE24377A_1560] or ompC [EcE24377A_2514] | -
Arsenite transport via diffusion (extracellular to periplasm) | Arsenite [extracellular space] <-> Arsenite [periplasm] | several | - | phoE [EcE24377A_0273] or ompF [EcE24377A_1029] or ompN [EcE24377A_1560] or ompC [EcE24377A_2514] | -
L-aspartate transport via diffusion (extracellular to periplasm) | L-Aspartate [extracellular space] <-> L-Aspartate [periplasm] | several | - | phoE [EcE24377A_0273] or ompF [EcE24377A_1029] or ompN [EcE24377A_1560] or ompC [EcE24377A_2514] | -
Arbutin transport via diffusion (extracellular to periplasm) | Arbutin [extracellular space] -> Arbutin [periplasm] | several | - | ompC [EcE24377A_2514] or ompN [EcE24377A_1560] or phoE [EcE24377A_0273] or ompF [EcE24377A_1029] | -
L-arabinose transport via diffusion (extracellular to periplasm) | L-Arabinose [extracellular space] <-> L-Arabinose [periplasm] | several | - | phoE [EcE24377A_0273] or ompF [EcE24377A_1029] or ompN [EcE24377A_1560] or ompC [EcE24377A_2514] | -
Beta-alanine transport via diffusion (extracellular to periplasm) | Beta-Alanine [extracellular space] <-> Beta-Alanine [periplasm] | several | - | phoE [EcE24377A_0273] or ompF [EcE24377A_1029] or ompN [EcE24377A_1560] or ompC [EcE24377A_2514] | -
L-arginine transport via diffusion (extracellular to periplasm) | L-Arginine [extracellular space] <-> L-Arginine [periplasm] | several | - | phoE [EcE24377A_0273] or ompF [EcE24377A_1029] or ompN [EcE24377A_1560] or ompC [EcE24377A_2514] | -
L-ascorbate transport via diffusion (extracellular to periplasm) | L-Ascorbate [extracellular space] <-> L-Ascorbate [periplasm] | several | - | phoE [EcE24377A_0273] or ompF [EcE24377A_1029] or ompN [EcE24377A_1560] or ompC [EcE24377A_2514] | -
Biotin transport via diffusion (extracellular to periplasm) | Biotin [extracellular space] <-> Biotin [periplasm] | several | - | ompC [EcE24377A_2514] or ompN [EcE24377A_1560] or phoE [EcE24377A_0273] or ompF [EcE24377A_1029] | -
Butanesulfonate transport via diffusion (extracellular to periplasm) | Butanesulfonate [extracellular space] <-> Butanesulfonate [periplasm] | several | - | phoE [EcE24377A_0273] or ompF [EcE24377A_1029] or ompN [EcE24377A_1560] or ompC [EcE24377A_2514] | -
Butyrate transport via diffusion (extracellular to periplasm) | Butyrate (n-C4:0) [extracellular space] <-> Butyrate (n-C4:0) [periplasm] | several | - | phoE [EcE24377A_0273] or ompF [EcE24377A_1029] or ompN [EcE24377A_1560] or ompC [EcE24377A_2514] | -
L-alanine transport via diffusion (extracellular to periplasm) | L-Alanine [extracellular space] <-> L-Alanine [periplasm] | several | - | phoE [EcE24377A_0273] or ompF [EcE24377A_1029] or ompN [EcE24377A_1560] or ompC [EcE24377A_2514] | -
Calcium (Ca+2) transport via diffusion (extracellular to periplasm) | Calcium [extracellular space] <-> Calcium [periplasm] | several | 3.6.3.8 | phoE [EcE24377A_0273] or ompF [EcE24377A_1029] or ompN [EcE24377A_1560] or ompC [EcE24377A_2514] | -
Cadmium (Cd+2) transport via diffusion (extracellular to periplasm) | Cadmium [extracellular space] <-> Cadmium [periplasm] | several | - | phoE [EcE24377A_0273] or ompF [EcE24377A_1029] or ompN [EcE24377A_1560] or ompC [EcE24377A_2514] | -
Chloride (Cl-1) transport via diffusion (extracellular to periplasm) | Chloride [extracellular space] <-> Chloride [periplasm] | several | - | phoE [EcE24377A_0273] or ompF [EcE24377A_1029] or ompN [EcE24377A_1560] or ompC [EcE24377A_2514] | -
CMP transport via diffusion (extracellular to periplasm) | CMP [extracellular space] <-> CMP [periplasm] | several | - | phoE [EcE24377A_0273] or ompF [EcE24377A_1029] or ompN [EcE24377A_1560] or ompC [EcE24377A_2514] | -
Chloramphenicol transport via diffusion (extracellular to periplasm) | Chloramphenicol [extracellular space] <-> Chloramphenicol [periplasm] | several | - | ompN [EcE24377A_1560] or ompC [EcE24377A_2514] or ompF [EcE24377A_1029] or phoE [EcE24377A_0273] | -
CO2 transport via diffusion (extracellular to periplasm) | CO2 [extracellular space] <-> CO2 [periplasm] | several | - | phoE [EcE24377A_0273] or ompF [EcE24377A_1029] or ompN [EcE24377A_1560] or ompC [EcE24377A_2514] | -
Cobalt (Co+2) transport via diffusion (extracellular to periplasm) | Co2+ [extracellular space] <-> Co2+ [periplasm] | several | - | phoE [EcE24377A_0273] or ompF [EcE24377A_1029] or ompN [EcE24377A_1560] or ompC [EcE24377A_2514] | -
L-Cysteinylglycine transport via diffusion (extracellular to periplasm) | Cys Gly [extracellular space] <-> Cys Gly [periplasm] | several | - | phoE [EcE24377A_0273] or ompF [EcE24377A_1029] or ompN [EcE24377A_1560] or ompC [EcE24377A_2514] | -
Choline transport via diffusion (extracellular to periplasm) | Choline [extracellular space] <-> Choline [periplasm] | several | - | phoE [EcE24377A_0273] or ompF [EcE24377A_1029] or ompN [EcE24377A_1560] or ompC [EcE24377A_2514] | -
Chitobiose transport via diffusion (extracellular to periplasm) | N,N'-diacetylchitobiose [extracellular space] <-> N,N'-diacetylchitobiose [periplasm] | several | - | ompC [EcE24377A_2514] or ompF [EcE24377A_1029] or ompN [EcE24377A_1560] or phoE [EcE24377A_0273] | -
Citrate transport via diffusion (extracellular to periplasm) | Citrate [extracellular space] <-> Citrate [periplasm] | several | - | phoE [EcE24377A_0273] or ompF [EcE24377A_1029] or ompN [EcE24377A_1560] or ompC [EcE24377A_2514] | -
Allantoin transport via diffusion (extracellular to periplasm) | Allantoin [extracellular space] <-> Allantoin [periplasm] | several | - | phoE [EcE24377A_0273] or ompF [EcE24377A_1029] or ompN [EcE24377A_1560] or ompC [EcE24377A_2514] | -
D-carnitine transport via diffusion (extracellular to periplasm) | D-Carnitine [extracellular space] <-> D-Carnitine [periplasm] | several | - | ompN [EcE24377A_1560] or ompC [EcE24377A_2514] or ompF [EcE24377A_1029] or phoE [EcE24377A_0273] | -
Allose transport via diffusion (extracellular to periplasm) | D-Allose [extracellular space] <-> D-Allose [periplasm] | several | - | phoE [EcE24377A_0273] or ompF [EcE24377A_1029] or ompN [EcE24377A_1560] or ompC [EcE24377A_2514] | -
Cytidine transport via diffusion (extracellular to periplasm) | Cytidine [extracellular space] <-> Cytidine [periplasm] | several | - | phoE [EcE24377A_0273] or ompF [EcE24377A_1029] or ompN [EcE24377A_1560] or ompC [EcE24377A_2514] | -
L-carnitine transport via diffusion (extracellular to periplasm) | L-Carnitine [extracellular space] <-> L-Carnitine [periplasm] | several | - | phoE [EcE24377A_0273] or ompF [EcE24377A_1029] or ompN [EcE24377A_1560] or ompC [EcE24377A_2514] | -
D-lactate transport via diffusion (extracellular to periplasm) | D-Lactate [extracellular space] <-> D-Lactate [periplasm] | several | - | phoE [EcE24377A_0273] or ompF [EcE24377A_1029] or ompN [EcE24377A_1560] or ompC [EcE24377A_2514] | -
Cytosine transport via diffusion (extracellular to periplasm) | Cytosine [extracellular space] <-> Cytosine [periplasm] | several | - | phoE [EcE24377A_0273] or ompF [EcE24377A_1029] or ompN [EcE24377A_1560] or ompC [EcE24377A_2514] | -
D-Alanine transport via diffusion (extracellular to periplasm) | D-Alanine [extracellular space] <-> D-Alanine [periplasm] | several | - | phoE [EcE24377A_0273] or ompF [EcE24377A_1029] or ompN [EcE24377A_1560] or ompC [EcE24377A_2514] | -
DAMP transport via diffusion (extracellular to periplasm) | DAMP [extracellular space] <-> DAMP [periplasm] | several | - | phoE [EcE24377A_0273] or ompF [EcE24377A_1029] or ompN [EcE24377A_1560] or ompC [EcE24377A_2514] | -
Copper (Cu+2) transport via diffusion (extracellular to periplasm) | Copper [extracellular space] <-> Copper [periplasm] | several | - | ompC [EcE24377A_2514] or phoE [EcE24377A_0273] or ompF [EcE24377A_1029] or ompN [EcE24377A_1560] | -
Copper (Cu+1) transport via diffusion (extracellular to periplasm) | Cu+ [extracellular space] <-> Cu+ [periplasm] | several | - | phoE [EcE24377A_0273] or ompF [EcE24377A_1029] or ompN [EcE24377A_1560] or ompC [EcE24377A_2514] | -
1,5-Diaminopentane transport via diffusion (extracellular to periplasm) | 1,5-Diaminopentane [extracellular space] <-> 1,5-Diaminopentane [periplasm] | several | - | phoE [EcE24377A_0273] or ompF [EcE24377A_1029] or ompN [EcE24377A_1560] or ompC [EcE24377A_2514] | -
Cyanide transport via diffusion (extracellular to periplasm) | Hydrogen cyanide [extracellular space] <-> Hydrogen cyanide [periplasm] | several | - | phoE [EcE24377A_0273] or ompF [EcE24377A_1029] or ompN [EcE24377A_1560] or ompC [EcE24377A_2514] | -
Cyanate transport via diffusion (extracellular to periplasm) | Cyanate [extracellular space] <-> Cyanate [periplasm] | several | - | phoE [EcE24377A_0273] or ompF [EcE24377A_1029] or ompN [EcE24377A_1560] or ompC [EcE24377A_2514] | -
D-cysteine transport via diffusion (extracellular to periplasm) | D-Cysteine [extracellular space] <-> D-Cysteine [periplasm] | several | - | phoE [EcE24377A_0273] or ompF [EcE24377A_1029] or ompN [EcE24377A_1560] or ompC [EcE24377A_2514] | -
Decanoate transport via diffusion (extracellular to periplasm) | Decanoate (n-C10:0) [extracellular space] <-> Decanoate (n-C10:0) [periplasm] | several | - | phoE [EcE24377A_0273] or ompF [EcE24377A_1029] or ompN [EcE24377A_1560] or ompC [EcE24377A_2514] | -
DCMP transport via diffusion (extracellular to periplasm) | DCMP [extracellular space] <-> DCMP [periplasm] | several | - | phoE [EcE24377A_0273] or ompF [EcE24377A_1029] or ompN [EcE24377A_1560] or ompC [EcE24377A_2514] | -
L-cysteine transport via diffusion (extracellular to periplasm) | L-Cysteine [extracellular space] <-> L-Cysteine [periplasm] | several | - | phoE [EcE24377A_0273] or ompF [EcE24377A_1029] or ompN [EcE24377A_1560] or ompC [EcE24377A_2514] | -
2-dehydro-3-deoxy-D-gluconate transport via diffusion (extracellular to periplasm) | 2-Dehydro-3-deoxy-D-gluconate [extracellular space] <-> 2-Dehydro-3-deoxy-D-gluconate [periplasm] | several | - | ompF [EcE24377A_1029] or ompN [EcE24377A_1560] or ompC [EcE24377A_2514] or phoE [EcE24377A_0273] | -
DGMP transport via diffusion (extracellular to periplasm) | DGMP [extracellular space] <-> DGMP [periplasm] | several | - | phoE [EcE24377A_0273] or ompF [EcE24377A_1029] or ompN [EcE24377A_1560] or ompC [EcE24377A_2514] | -
Deoxyguanosine transport via diffusion (extracellular to periplasm) | Deoxyguanosine [extracellular space] <-> Deoxyguanosine [periplasm] | several | - | phoE [EcE24377A_0273] or ompF [EcE24377A_1029] or ompN [EcE24377A_1560] or ompC [EcE24377A_2514] | -
Dihydroxyacetone transport via diffusion (extracellular to periplasm) | Dihydroxyacetone [extracellular space] <-> Dihydroxyacetone [periplasm] | several | - | phoE [EcE24377A_0273] or ompF [EcE24377A_1029] or ompN [EcE24377A_1560] or ompC [EcE24377A_2514] | -
Dopamine transport via diffusion (extracellular to periplasm) | Dopamine [extracellular space] <-> Dopamine [periplasm] | several | - | phoE [EcE24377A_0273] or ompF [EcE24377A_1029] or ompN [EcE24377A_1560] or ompC [EcE24377A_2514] | -
Doxorubicin transport via diffusion (extracellular to periplasm) | Doxorubicin [extracellular space] <-> Doxorubicin [periplasm] | several | - | ompN [EcE24377A_1560] or ompC [EcE24377A_2514] or ompF [EcE24377A_1029] or phoE [EcE24377A_0273] | -
D-serine transport via diffusion (extracellular to periplasm) | D-Serine [extracellular space] <-> D-Serine [periplasm] | several | - | phoE [EcE24377A_0273] or ompF [EcE24377A_1029] or ompN [EcE24377A_1560] or ompC [EcE24377A_2514] | -
DTMP transport via diffusion (extracellular to periplasm) | DTMP [extracellular space] <-> DTMP [periplasm] | several | - | phoE [EcE24377A_0273] or ompF [EcE24377A_1029] or ompN [EcE24377A_1560] or ompC [EcE24377A_2514] | -
DUMP transport via diffusion (extracellular to periplasm) | DUMP [extracellular space] <-> DUMP [periplasm] | several | - | phoE [EcE24377A_0273] or ompF [EcE24377A_1029] or ompN [EcE24377A_1560] or ompC [EcE24377A_2514] | -
DIMP transport via diffusion (extracellular to periplasm) | DIMP C10H12N4O7P [extracellular space] <-> DIMP C10H12N4O7P [periplasm] | several | - | phoE [EcE24377A_0273] or ompF [EcE24377A_1029] or ompN [EcE24377A_1560] or ompC [EcE24377A_2514] | -
Deoxyinosine transport via diffusion (extracellular to periplasm) | Deoxyinosine [extracellular space] <-> Deoxyinosine [periplasm] | several | - | phoE [EcE24377A_0273] or ompF [EcE24377A_1029] or ompN [EcE24377A_1560] or ompC [EcE24377A_2514] | -
AMP transport via diffusion (extracellular to periplasm) | AMP [extracellular space] <-> AMP [periplasm] | several | - | ompC [EcE24377A_2514] or ompF [EcE24377A_1029] or ompN [EcE24377A_1560] or phoE [EcE24377A_0273] | -
Dimethyl sulfoxide transport via diffusion (extracellular to periplasm) | Dimethyl sulfoxide [extracellular space] <-> Dimethyl sulfoxide [periplasm] | several | - | phoE [EcE24377A_0273] or ompF [EcE24377A_1029] or ompN [EcE24377A_1560] or ompC [EcE24377A_2514] | -
Dimethyl sulfide transport via diffusion (extracellular to periplasm) | Dimethyl sulfide [extracellular space] <-> Dimethyl sulfide [periplasm] | several | - | phoE [EcE24377A_0273] or ompF [EcE24377A_1029] or ompN [EcE24377A_1560] or ompC [EcE24377A_2514] | -
GlcNAc-anhMurNAc transport via diffusion (extracellular to periplasm) | N-Acetyl-D-glucosamine(anhydrous)N-Acetylmuramic acid [extracellular space] <-> N-Acetyl-D-glucosamine(anhydrous)N-Acetylmuramic acid [periplasm] | several | - | phoE [EcE24377A_0273] or ompF [EcE24377A_1029] or ompN [EcE24377A_1560] or ompC [EcE24377A_2514] | -
Iron (III) transport via diffusion (extracellular to periplasm) | Iron (Fe3+) [extracellular space] <-> Iron (Fe3+) [periplasm] | several | - | phoE [EcE24377A_0273] or ompF [EcE24377A_1029] or ompN [EcE24377A_1560] or ompC [EcE24377A_2514] | -
Ethanolamine transport via diffusion (extracellular) | Ethanolamine [extracellular space] <-> Ethanolamine [periplasm] | several | - | phoE [EcE24377A_0273] or ompF [EcE24377A_1029] or ompN [EcE24377A_1560] or ompC [EcE24377A_2514] | -
Ethanesulfonate transport via diffusion (extracellular to periplasm) | Ethanesulfonate [extracellular space] <-> Ethanesulfonate [periplasm] | several | - | phoE [EcE24377A_0273] or ompF [EcE24377A_1029] or ompN [EcE24377A_1560] or ompC [EcE24377A_2514] | -
Ethanol transport via diffusion (extracellular to periplasm) | Ethanol [extracellular space] <-> Ethanol [periplasm] | several | - | phoE [EcE24377A_0273] or ompF [EcE24377A_1029] or ompN [EcE24377A_1560] or ompC [EcE24377A_2514] | -
Fructose 6-phosphate transport via diffusion (extracellular to periplasm) | D-Fructose 6-phosphate [extracellular space] <-> D-Fructose 6-phosphate [periplasm] | several | - | phoE [EcE24377A_0273] or ompF [EcE24377A_1029] or ompN [EcE24377A_1560] or ompC [EcE24377A_2514] | -
Formate transport via diffusion (extracellular to periplasm) | Formate [extracellular space] <-> Formate [periplasm] | several | - | phoE [EcE24377A_0273] or ompF [EcE24377A_1029] or ompN [EcE24377A_1560] or ompC [EcE24377A_2514] | -
Fructoselysine transporter via diffusion (extracellular) | Fructoselysine [extracellular space] <-> Fructoselysine [periplasm] | several | - | phoE [EcE24377A_0273] or ompF [EcE24377A_1029] or ompN [EcE24377A_1560] or ompC [EcE24377A_2514] | -
D-fructuronate transport via diffusion (extracellular) | D-Fructuronate [extracellular space] <-> D-Fructuronate [periplasm] | several | - | phoE [EcE24377A_0273] or ompF [EcE24377A_1029] or ompN [EcE24377A_1560] or ompC [EcE24377A_2514] | -
D-fructose transport via diffusion (extracellular to periplasm) | D-Fructose [extracellular space] <-> D-Fructose [periplasm] | several | - | phoE [EcE24377A_0273] or ompF [EcE24377A_1029] or ompN [EcE24377A_1560] or ompC [EcE24377A_2514] | -
Formaldehyde transport via diffusion (extracellular to periplasm) | Formaldehyde [extracellular space] <-> Formaldehyde [periplasm] | several | - | phoE [EcE24377A_0273] or ompF [EcE24377A_1029] or ompN [EcE24377A_1560] or ompC [EcE24377A_2514] | -
Glycero-3-phospho-1-inositol transport via diffusion (extracellular to periplasm) | Sn-Glycero-3-phospho-1-inositol [extracellular space] <-> Sn-Glycero-3-phospho-1-inositol [periplasm] | several | - | phoE [EcE24377A_0273] or ompF [EcE24377A_1029] or ompN [EcE24377A_1560] or ompC [EcE24377A_2514] | -
L-fucose transport via diffusion (extracellular to periplasm) | L-Fucose [extracellular space] <-> L-Fucose [periplasm] | several | - | phoE [EcE24377A_0273] or ompF [EcE24377A_1029] or ompN [EcE24377A_1560] or ompC [EcE24377A_2514] | -
Glycerophosphserine transport via diffusion (extracellular to periplasm) | Glycerophosphoserine [extracellular space] <-> Glycerophosphoserine [periplasm] | several | - | phoE [EcE24377A_0273] or ompF [EcE24377A_1029] or ompN [EcE24377A_1560] or ompC [EcE24377A_2514] | -
Fumarate transport via diffusion (extracellular to periplasm) | Fumarate [extracellular space] <-> Fumarate [periplasm] | several | - | phoE [EcE24377A_0273] or ompF [EcE24377A_1029] or ompN [EcE24377A_1560] or ompC [EcE24377A_2514] | -
Fusidic acid transport via diffusion (extracellular to periplasm) | Fusidic acid [extracellular space] <-> Fusidic acid [periplasm] | several | - | ompN [EcE24377A_1560] or ompC [EcE24377A_2514] or ompF [EcE24377A_1029] or phoE [EcE24377A_0273] | -
Glucose 6-phosphate transport via diffusion (extracellular to periplasm) | D-Glucose 6-phosphate [extracellular space] <-> D-Glucose 6-phosphate [periplasm] | several | - | phoE [EcE24377A_0273] or ompF [EcE24377A_1029] or ompN [EcE24377A_1560] or ompC [EcE24377A_2514] | -
D-galactose 1-phosphate transport via diffusion (extracellular to periplasm) | Alpha-D-Galactose 1-phosphate [extracellular space] <-> Alpha-D-Galactose 1-phosphate [periplasm] | several | - | phoE [EcE24377A_0273] or ompF [EcE24377A_1029] or ompN [EcE24377A_1560] or ompC [EcE24377A_2514] | -
D-glucose 1-phosphate transport via diffusion | D-Glucose 1-phosphate [extracellular space] <-> D-Glucose 1-phosphate [periplasm] | several | - | phoE [EcE24377A_0273] or ompF [EcE24377A_1029] or ompN [EcE24377A_1560] or ompC [EcE24377A_2514] | -
Beta D-galactose transport via diffusion (extracellular to periplasm) | Beta D-Galactose [extracellular space] <-> Beta D-Galactose [periplasm] | several | - | phoE [EcE24377A_0273] or ompF [EcE24377A_1029] or ompN [EcE24377A_1560] or ompC [EcE24377A_2514] | -
L-galactonate transport via diffusion (extracellular to periplasm) | L-Galactonate [extracellular space] <-> L-Galactonate [periplasm] | several | - | ompC [EcE24377A_2514] or ompN [EcE24377A_1560] or ompF [EcE24377A_1029] or phoE [EcE24377A_0273] | -
D-galactonate transport via diffusion (extracellular to periplasm) | D-Galactonate [extracellular space] <-> D-Galactonate [periplasm] | several | - | phoE [EcE24377A_0273] or ompF [EcE24377A_1029] or ompN [EcE24377A_1560] or ompC [EcE24377A_2514] | -
D-galactarte transport via diffusion (extracellular to periplasm) | D-Galactarate [extracellular space] <-> D-Galactarate [periplasm] | several | - | phoE [EcE24377A_0273] or ompF [EcE24377A_1029] or ompN [EcE24377A_1560] or ompC [EcE24377A_2514] | -
Glycero-3-phosphocholine transport via diffusion (extracellular to periplasm) | Sn-Glycero-3-phosphocholine [extracellular space] <-> Sn-Glycero-3-phosphocholine [periplasm] | several | - | phoE [EcE24377A_0273] or ompF [EcE24377A_1029] or ompN [EcE24377A_1560] or ompC [EcE24377A_2514] | -
Galactitol transport via diffusion (extracellular to periplasm) | Galactitol [extracellular space] <-> Galactitol [periplasm] | several | - | phoE [EcE24377A_0273] or ompF [EcE24377A_1029] or ompN [EcE24377A_1560] or ompC [EcE24377A_2514] | -
D-galacturonate transport via diffusion (extracellular to periplasm) | D-Galacturonate [extracellular space] <-> D-Galacturonate [periplasm] | several | - | phoE [EcE24377A_0273] or ompF [EcE24377A_1029] or ompN [EcE24377A_1560] or ompC [EcE24377A_2514] | -
Glycero-3-phosphoethanolamine transport via diffusion (extracellular to periplasm) | Sn-Glycero-3-phosphoethanolamine [extracellular space] <-> Sn-Glycero-3-phosphoethanolamine [periplasm] | several | - | ompF [EcE24377A_1029] or ompN [EcE24377A_1560] or ompC [EcE24377A_2514] or phoE [EcE24377A_0273] | -
D-galactose transport via diffusion (extracellular to periplasm) | D-Galactose [extracellular space] <-> D-Galactose [periplasm] | several | - | phoE [EcE24377A_0273] or ompF [EcE24377A_1029] or ompN [EcE24377A_1560] or ompC [EcE24377A_2514] | -
Glycerophoglycerol transport via diffusion (extracellular to periplasm) | Glycerophosphoglycerol [extracellular space] <-> Glycerophosphoglycerol [periplasm] | several | - | phoE [EcE24377A_0273] or ompF [EcE24377A_1029] or ompN [EcE24377A_1560] or ompC [EcE24377A_2514] | -
D-glucosamine 6-phosphate transport via diffusion (extracellular to periplasm) | D-Glucosamine 6-phosphate [extracellular space] <-> D-Glucosamine 6-phosphate [periplasm] | several | - | phoE [EcE24377A_0273] or ompF [EcE24377A_1029] or ompN [EcE24377A_1560] or ompC [EcE24377A_2514] | -
D-glucosamine transport via diffusion (extracellular to periplasm) | D-Glucosamine [extracellular space] <-> D-Glucosamine [periplasm] | several | - | phoE [EcE24377A_0273] or ompF [EcE24377A_1029] or ompN [EcE24377A_1560] or ompC [EcE24377A_2514] | -
Gamma-butyrobetaine transport via diffusion (extracellular to periplasm) | Gamma-butyrobetaine [extracellular space] <-> Gamma-butyrobetaine [periplasm] | several | - | phoE [EcE24377A_0273] or ompF [EcE24377A_1029] or ompN [EcE24377A_1560] or ompC [EcE24377A_2514] | -
GDP transport via diffusion (extracellular to periplasm) | GDP [extracellular space] <-> GDP [periplasm] | several | - | ompN [EcE24377A_1560] or ompC [EcE24377A_2514] or ompF [EcE24377A_1029] or phoE [EcE24377A_0273] | -
L-glutamate transport via diffusion (extracellular to periplasm) | L-Glutamate [extracellular space] <-> L-Glutamate [periplasm] | several | - | phoE [EcE24377A_0273] or ompF [EcE24377A_1029] or ompN [EcE24377A_1560] or ompC [EcE24377A_2514] | -
D-gluconate transport via diffusion (extracellular to periplasm) | D-Gluconate [extracellular space] <-> D-Gluconate [periplasm] | several | - | phoE [EcE24377A_0273] or ompF [EcE24377A_1029] or ompN [EcE24377A_1560] or ompC [EcE24377A_2514] | -
Glyceraldehyde transport via diffusion (extracellular to periplasm) | D-Glyceraldehyde [extracellular space] <-> D-Glyceraldehyde [periplasm] | several | - | phoE [EcE24377A_0273] or ompF [EcE24377A_1029] or ompN [EcE24377A_1560] or ompC [EcE24377A_2514] | -
Glycine betaine transport via diffusion (extracellular to periplasm) | Glycine betaine [extracellular space] <-> Glycine betaine [periplasm] | several | - | phoE [EcE24377A_0273] or ompF [EcE24377A_1029] or ompN [EcE24377A_1560] or ompC [EcE24377A_2514] | -
D-glucarate transport via diffusion (extracellular to periplasm) | D-Glucarate [extracellular space] <-> D-Glucarate [periplasm] | several | - | phoE [EcE24377A_0273] or ompF [EcE24377A_1029] or ompN [EcE24377A_1560] or ompC [EcE24377A_2514] | -
Glycerol-2-phosphate transport via diffusion (extracellular to periplasm) | Glycerol 2-phosphate [extracellular space] <-> Glycerol 2-phosphate [periplasm] | several | - | ompC [EcE24377A_2514] or phoE [EcE24377A_0273] or ompF [EcE24377A_1029] or ompN [EcE24377A_1560] | -
D-glucuronate 1-phosphate transport via diffusion (extracellular to periplasm) | D-Glucuronate 1-phosphate [extracellular space] <-> D-Glucuronate 1-phosphate [periplasm] | several | - | phoE [EcE24377A_0273] or ompF [EcE24377A_1029] or ompN [EcE24377A_1560] or ompC [EcE24377A_2514] | -
D-glucuronat transport via diffusion (extracellular to periplasm) | D-Glucuronate [extracellular space] <-> D-Glucuronate [periplasm] | several | - | phoE [EcE24377A_0273] or ompF [EcE24377A_1029] or ompN [EcE24377A_1560] or ompC [EcE24377A_2514] | -
Glycerol-3-phosphate transport via diffusion (extracellular to periplasm) | Glycerol 3-phosphate [extracellular space] <-> Glycerol 3-phosphate [periplasm] | several | - | phoE [EcE24377A_0273] or ompF [EcE24377A_1029] or ompN [EcE24377A_1560] or ompC [EcE24377A_2514] | -
D-glycerate transport via diffusion (extracellular to periplasm) | (R)-Glycerate [extracellular space] <-> (R)-Glycerate [periplasm] | several | - | phoE [EcE24377A_0273] or ompF [EcE24377A_1029] or ompN [EcE24377A_1560] or ompC [EcE24377A_2514] | -
Glucose transport via diffusion (extracellular to periplasm) | D-Glucose [extracellular space] <-> D-Glucose [periplasm] | several | - | phoE [EcE24377A_0273] or ompF [EcE24377A_1029] or ompN [EcE24377A_1560] or ompC [EcE24377A_2514] | -
L-glutamine transport via diffusion (extracellular to periplasm) | L-Glutamine [extracellular space] <-> L-Glutamine [periplasm] | several | - | phoE [EcE24377A_0273] or ompF [EcE24377A_1029] or ompN [EcE24377A_1560] or ompC [EcE24377A_2514] | -

Subsystem: Transport, Outer Membrane Porin